Decreased, Insulin-like peptide 3 (INSL3) leads to Impaired inguinoscrotal testicular descent phase
Key event relationship 3174, AOP-Wiki
Upstream event: Decreased, Insulin-like peptide 3 (INSL3)
Downstream event: Impaired inguinoscrotal testicular descent phase

Taxa (evidence): mammals (moderate)
Life stages: Development (high)
Sex: Male (high)

Part of:
- Decreased Insulin-like peptide 3 (INSL3) leads to Malformation, cryptorchidism - maldescended testis (AOP 528)

Description:
In this key event relationship we are focused on the decrease in Insulin-like 3 peptide (INSL3) gene expression, and corresponding impairment of inguinoscrotal phase of testes descent. Here we focus on the indirect relationship of gene expression to abnormal development. INSL3 is responsible for development of the gubernaculum and subsequent testicular descent via activation of the GREAT (LGR8) receptor. Literature suggests that androgen levels are responsible for proper development of the cranial suspensory ligament and the gubernaculum (Zimmerman et al. 1999; Nef and Parada 1999 Wilson et al. 2007), but whether testosterone and/or other androgens are the causative hormone(s) has not been determined.

Evidence collection:
This Key Event Relationship was developed as part of an Environmental Protection Agency effort to represent putative AOPs from peer-reviewed literature which were heretofore unrepresented in the AOP-Wiki. Palermo et al. (2021) focused on identifying Adverse Outcome Pathways associated with adverse male reproductive outcomes from phthalate exposure through review of existing literature, and provided initial network analysis.
Authors of KER 3174 did a further evaluation of published peer-reviewed literature to provide additional evidence in support of the key event relationship.

Biological plausibility:
Predominantly in laboratory mammal studies, INSL3 gene expression has been studied via toxicant exposure as well as contrasting wild-type strains to strains with decreased INSL3 and related gene function, and consistently shown impairment of inguinoscrotal descent during development. INSL3 regulates the development of the gubernaculum and subsequent testicular descent through signalling activated by binding to GREAT (LGR8) receptor.

Empirical evidence:
Species | Duration | Dose | Decreased INSL3? | Impaired inguinoscrotal phase? | Summary | Citation
Mouse (Mus musculus) | 3 months | Knock-out gene study. | yes | yes | Mice, various cell lines with wild-type and knock-out gene expression of INSL3 and GREAT, decreased INSL3 expression resulting in impaired inguinoscrotal phase, identified GREAT (LGR8) as key receptor. | Bogatcheva et al. (2003)
Mouse (Mus musculus) | 16 days | Knock-out gene study. | yes | yes | Mice, various cell lines with wild-type and knock-out gene expression of INSL3 and RXFP2, decreased INSL3 expression resulting in impaired inguinoscrotal phase. | Kaftanovskaya et al. (2011)
Mouse (Mus musculus) | 6 weeks | Knock-out gene study. | yes | yes | Mice, various cell lines with wild-type and knock-out gene expression of INSL3, decreased INSL3 expression resulting in impaired inguinoscrotal phase. | Nef and Parada (1999)
Rat (Rattus norvegicus) | 8 days | 1 g/kg/day DEHP, DBP, BBP in utero | yes | yes | Sprague-Dawley rats, DEHP, DBP, BBP decreased INSL3 expression resulting in impaired inguinoscrotal phase; 200 mg/kg/d vinclozin, 100 mg/kg/d linuron, 250 mg/kg/d prochlaz did not affect INSL3 as predicted. | Wilson et al. (2004)
Rat (Rattus norvegicus) | 120 days | 750 mg/kg/day DEHP in utero, followed through development | yes | yes | Wistar rats, decreased INSL3 expression resulting in impaired inguinoscrotal phase; as predicted Sprague-Dawley rats had neither decreased INSL3 nor impaired inguinoscrotal phase. | Wilson et al. (2007)
Mouse (Mus musculus) | 12 weeks | Knock-out gene study. | yes | yes | Mice, various cell lines with wild-type and knock-out gene expression of INSL3, decreased INSL3 expression resulting in impaired inguinoscrotal phase. | Zimmerman et al. (1999)

Taxonomic applicability:
Life Stage: Occurs during development.
Sex: Applies to males.
Taxonomic: Most representative studies have been done in mammals (humans, lab mice, lab rats); plausible for all vertebrates.

References:
Bogatcheva, N.V., Truong, A., Feng, S., Engel, W., Adham, I.M., and Agoulnik, A.I. 2003. GREAT/LGR8 Is the Only Receptor for Insulin-Like 3 Peptide. Molecular Endocrinology 17(12):2639–2646.
Kaftanovskaya, E.M., Feng, S., Huang, Z., Tan, Y., Barbara, A.M., Kaur, S., Troung, A., Gorlov, I.P., and Agoulnik, A.I. 2011. Suppression of Insulin-Like3 Receptor Reveals the Role of β-Catenin and Notch Signaling in Gubernaculum Development. Molecular Endocrinology 25: 170–183.
Nef, S. and Parada, L.F. 1999. Cryptorchidism in mice mutant for Insl3. Nature Genetics 22: 295-299.
Palermo, C.M., Foreman, J.E., Wikoff, D.S., and Lea, I. 2021. Development of a putative adverse outcome pathway network for male rat reproductive tract abnormalities with specific considerations for the androgen sensitive window of development. Current Research in Toxicology 2: 254–271.
Wilson, V.S., Lambright, C., Furr, J., Ostby, J., Wood, C., Held, G., and Gray, Jr., L.E. 2004. Phthalate ester-induced gubernacular lesions are associated with reduced insl3 gene expression in the fetal rat testis. Toxicology Letters 146: 207–215.
Wilson, V.S., Howdeshell, K.L., Lambright, C.S., Furr, J., and Gray, Jr., L.E. 2007. Differential expression of the phthalate syndrome in male Sprague–Dawley and Wistar rats after in utero DEHP exposure. Toxicology Letters 170: 177–184.
Zimmermann, S., Steding, G., Emmen, J.M.A., Brinkmann, A.O., Nayernia, K., Holstein, A.F., Engel, W., and Adham, I.M. 1999. Targeted Disruption of the Insl3 Gene Causes Bilateral Cryptorchidism. Molecular Endocrinology 13(5): 681-691.
NOTE: Italics indicate edits from John Frisch